2,6-Dibromophenol
KEGG compound C16247

Properties:
Formula: C6H4Br2O
Exact mass: 249.8629
Mol weight: 251.90

Reactions:
3,5-Dibromo-4-hydroxybenzoate <=> 2,6-Dibromophenol (R07783)
2,6-Dibromophenol <=> 2,6-Dibromohydroquinone (R07784)

Pathways:
Fluorobenzoate degradation (map00364)
Microbial metabolism in diverse environments (map01120)
Degradation of aromatic compounds (map01220)

Cross-references:
CAS: 608-33-3
PubChem: 47205555
ChEBI: 19391
KNApSAcK: C00036465
PDB-CCD: 94N[PDBj]
NIKKAJI: J28.698B
